Curated chemical-gene interactions, Comparative Toxicogenomics Database
Organism: Homo sapiens

The compound results in increased expression of protein modified form:
- MAPK1, MAPK3 (PMID 23382840)

The compound results in decreased activity of protein:
- TERT (PMID 23382840)

The compound results in decreased expression of mRNA:
- TERT (PMID 23382840)

The compound results in increased activity of protein:
- TERT (PMID 23382840)

The compound results in increased expression of mRNA:
- TERT (PMID 23382840)

Interactions in context:
- GSTP1 gene SNP affects the susceptibility to the compound (PMID 14693750)
- GSTT1 gene polymorphism affects the susceptibility to the compound (PMID 14693750)
- the compound results in increased phosphorylation of and results in increased activity of MAPK1 protein (PMID 23382840)
- the compound results in increased phosphorylation of and results in increased activity of MAPK3 protein (PMID 23382840)
- [4-(4-fluorophenyl)-2-(4-hydroxyphenyl)-5-(4-pyridyl)imidazole co-treated with 1,3-benzothiazol-2-yl(2-((2-(3-pyridinyl)ethyl)amino)-4-pyrimidinyl)acetonitrile co-treated with U 0126] inhibits the reaction [the compound results in increased expression of TERT mRNA] (PMID 23382840)
- [pyrazolanthrone co-treated with SB 203580 co-treated with U 0126] inhibits the reaction [the compound results in increased expression of TERT mRNA] (PMID 23382840)

Compound: Isothiocyanates (MeSH D017879)
